Glb1, galactosidase, beta 1 (Mus musculus)

Lipid-related gene in the LIPID MAPS Proteome Database (LMP000782). Gene ID 12091. UniProt P23780.

Synonyms: AW125515; Bge; Bgl; Bgl-e; Bgl-s; Bgl-t; Bgs; Bgt; C130097A14Rik
Alternate names: beta-galactosidase; lactase; acid beta-galactosidase
Map Location: 9 F3 9 64.4 cM
EC Number: 3.2.1.23
Summary: This gene encodes a preproprotein that is proteolytically cleaved to yield a signal peptide and a proproptein that is subsequently processed to generate the active mature peptide. The encoded protein is a lysosomal enzyme that catalyzes the hydrolysis of terminal beta-D-galactose residues in various substrates like lactose, ganglioside GM1 and other glycoproteins. Mutations in the human gene are associated with GM1-gangliosidosis and Morquio B syndrome. Disruption of the mouse gene mirrors the symptoms of human gangliosidosis. Alternative splicing results in multiple transcript variants. [provided by RefSeq, Dec 2013]
Catalytic Activity: Hydrolysis of terminal non-reducing beta-D- galactose residues in beta-D-galactosides.
Function: Cleaves beta-linked terminal galactosyl residues from gangliosides, glycoproteins, and glycosaminoglycans.
Similarity: Belongs to the glycosyl hydrolase 35 family. {ECO:0000305}.
Subcellular Location: Lysosome.
KEGG pathways: Lysosome; Sphingolipid metabolism
Reactome pathways: Glycosphingolipid metabolism
GO function: beta-galactosidase activity (IDA); galactoside binding (IEA)
GO process: galactose catabolic process (IEA)
GO component: extracellular vesicular exosome (IEA); Golgi apparatus (IEA); lysosome (IEA)
Domains: Beta-galactosidase 1-like; Galactose-binding domain-like; Glycoside hydrolase superfamily; Glycoside hydrolase, catalytic domain; Glycoside hydrolase, family 35; Glycoside hydrolase, family 35, conserved site